Caption: In red the IDs of the PST-130 manually curated genes. ERG1: squalene epoxidase (HQ698552); ERG2: C-8 sterol isomerase (HQ698553); ERG3: C-5 sterol desaturase (JN033203); ERG4: C-24 sterol reductase (partial clone, not submitted to GenBank); ERG5: C-22 sterol desaturase (JN033204); ERG6: C-24 sterol methyl-transferase (JN033205); ERG7: lanosterol synthase (JN033206); ERG11: lanosterol 14α-demethylase (HQ698554); ERG24: C-14 sterol reductase (HQ698555); ERG25: C-4 sterol methyloxidase (JN033207); ERG26: C-4 sterol decarboxylase (JN033208); ERG27: C-3 sterol ketoreductase (JN033209).
Paper: Next Generation Sequencing Provides Rapid Access to the Genome of Puccinia striiformis f. sp. tritici, the Causal Agent of Wheat Stripe Rust. Dario Cantu, et al. PLoS One. 2011;6(8):e24230. PMC3164196, F3
Pathway figure: Next Generation Sequencing Provides Rapid Access to the Genome of Puccinia striiformis f. sp. tritici, the Causal Agent of Wheat Stripe Rust
